References for The Nuclear Pore Complex Biogenesis (NPC-B) Family (TC 9.A.34)

de Bruyn Kops, A. and C. Guthrie. (2001). An essential nuclear envelope integral membrane protein, Brr6p, required for nuclear transport. EMBO. J. 20: 4183-4193.
Gardner, J.M., E. O''Toole, and S.L. Jaspersen. (2021). A mutation in budding yeast affecting nuclear envelope insertion of the spindle pole body. MicroPubl Biol 2021:.
Kralt, A., M. Wojtynek, J.S. Fischer, A. Agote-Aran, R. Mancini, E. Dultz, E. Noor, F. Uliana, M. Tatarek-Nossol, W. Antonin, E. Onischenko, O. Medalia, and K. Weis. (2022). An amphipathic helix in Brl1 is required for nuclear pore complex biogenesis in. Elife 11:.
Lone MA., Atkinson AE., Hodge CA., Cottier S., Martinez-Montanes F., Maithel S., Mene-Saffrane L., Cole CN. and Schneiter R. (2015). Yeast Integral Membrane Proteins Apq12, Brl1, and Brr6 Form a Complex Important for Regulation of Membrane Homeostasis and Nuclear Pore Complex Biogenesis. Eukaryot Cell. 14(12):1217-27.
Saitoh, Y.H., K. Ogawa, and T. Nishimoto. (2005). Brl1p -- a novel nuclear envelope protein required for nuclear transport. Traffic 6: 502-517.